Heat map of zp and glycosaminoglycan biosynthesis-related genes
Ultrastructure and Transcriptomic Analysis Reveal Alternative Pathways of Zona Radiata Formation in Culter alburnus with Different Spawning Habits. Yan Zhao, et al. Biology (Basel). 2025 Aug;14(8). PMC12383683, F5

Heat map of zp and glycosaminoglycan biosynthesis-related genes. (A) Heat map of zp gene expression levels in Cala and Calb follicles at each stage. (B) Simplified model of the heparan and chondroitin biosynthesis pathway

Candidate Homo sapiens genes, from OCR of the figure and alias matching: B3GAT3, EXT2, EXT1, CALB2, EXTL3, HS6ST2, CHPF, CSGALNACT2, UST
